Pathway: gluconeogenesis
Organism: Leptospira borgpetersenii serovar Hardjo-bovis (strain L550)

Class: Carbohydrate biosynthesis

Member: Fructose-1,6-bisphosphatase class 1, gene fbp (LBL_1595), UniProt Q051E1, EC 3.1.3.11
  beta-D-fructose 1,6-bisphosphate + H2O = beta-D-fructose 6-phosphate + phosphate [RHEA:11064]
  Cofactors: Mg(2+)
  Location: Cytoplasm
  Evidence for the pathway: by sequence model
Member: Glucose-6-phosphate isomerase, gene pgi (LBL_2480), UniProt Q04YI9, EC 5.3.1.9
  alpha-D-glucose 6-phosphate = beta-D-fructose 6-phosphate [RHEA:11816]
  Location: Cytoplasm
  Evidence for the pathway: by sequence model
Member: Triosephosphate isomerase, gene tpiA (LBL_1269), UniProt Q052H8, EC 5.3.1.1
  D-glyceraldehyde 3-phosphate = dihydroxyacetone phosphate [RHEA:18585]
  Location: Cytoplasm
  Function: Involved in the gluconeogenesis. Catalyzes stereospecifically the conversion of dihydroxyacetone phosphate (DHAP) to D-glyceraldehyde-3-phosphate (G3P).
  Evidence for the pathway: by sequence model
